polyisoprenoid biosynthesis (E. coli)

Source: MetaCyc pathway diagram

Processes:
1. DMAPP <=> IPP
   catalysed by: isopentenyl-diphosphate delta-isomerase 2 [peroxisome]; Fni; Idi1 [cytoplasm]; isopentenyl pyrophosphate isomerase [chromoplast]; isopentenyl diphosphate isomerase; isopentenyl-diphosphate delta-isomerase 1 [peroxisome] (needs or is activated by Mg2+ [peroxisome]); Idi (needs or is activated by Mg2+, Zn2+) (inhibited by iodoacetamide, bromohydrin of isopentenyl pyrophosphate)
2. DMAPP + IPP <=> geranyl diphosphate + diphosphate
   catalysed by: geranyl diphosphate synthase; geranylgeranyl diphosphate synthase; farnesyl diphosphate synthase; IspA (needs or is activated by Mg2+) (inhibited by iodoacetamide); geranylpyrophosphate synthase [chloroplast]; stellata-2,6,19-triene synthase; Erg20; IdsA (needs or is activated by Mn2+, Mg2+); farnesyl pyrophosphate synthase; GPPS (geranyl pyrophosphate synthase, small subunit, geranyl pyrophosphate synthase, large subunit) (inhibited by alendronate, pamidronate, risedronate, herbicide 14A, zoledronate, minodronate); geranyl diphosphate synthase (GPPS.SSU, GPPS.LSU); E-farnesyl diphosphate synthase; geranyl diphosphate synthase / myrcene synthase; ω,E,E-farnesyl diphosphate synthase / dimethylallyltranstransferase
3. IPP + geranyl diphosphate <=> diphosphate + (2E,6E)-farnesyl diphosphate
   catalysed by: E-farnesyl diphosphate synthase; phomopsene synthase; farnesyl diphosphate synthase; Rv3398c; geranylgeranyl diphosphate synthase; Erg20; ω,E,E-farnesyl diphosphate synthase; IdsA (needs or is activated by Mn2+, Mg2+); stellata-2,6,19-triene synthase; ω,E,E-farnesyl diphosphate synthase / dimethylallyltranstransferase; IspA (needs or is activated by Mg2+) (inhibited by iodoacetamide)
4. (2E,6E)-farnesyl diphosphate + 8 IPP => di-trans,octa-cis-undecaprenyl diphosphate + 8 diphosphate
   catalysed by: IspU
5. di-trans,octa-cis-undecaprenyl diphosphate + H2O => H+ + phosphate + di-trans,octa-cis-undecaprenyl phosphate
   catalysed by: YbjG [plasma membrane]; PgpB [plasma membrane]; BacA [plasma membrane]
6. 5 IPP + (2E,6E)-farnesyl diphosphate => 5 diphosphate + all-trans-octaprenyl diphosphate
   catalysed by: IspB; solanesyl diphosphate synthase

Identifier: POLYISOPRENSYN-PWY
